Organism: Homo sapiens
Source: OmniPath, functional category of intercellular communication
Parent category: ligand regulator

Members (1):
1. SSC4D

Category: scavenger receptor cysteine rich